Reaction: sodium dodecyl sulfate [side 1] = sodium dodecyl sulfate [side 2]
Mass and charge balanced. Transport between compartments.

The same reaction in each source database:
- ModelSEED: SDS [inside] = SDS [outside]

Names: TrnRxn_cpd08043; SDS export

Source identifiers: ModelSEED rxn39182
MetaNetX MNXR182787
